Curated chemical-gene interactions, Comparative Toxicogenomics Database
Organism: Homo sapiens

Interactions in context:
- CERK protein affects the abundance of the compound (PMID 15899891)

Effects on cell and tissue processes:
- [2,4,5,2',4',5'-hexachlorobiphenyl affects ceramide biosynthetic process] which results in decreased abundance of the compound, in Neurons, Cell Line, Tumor (PMID 34627992)
- [3,3'-dichlorobiphenyl affects ceramide biosynthetic process] which results in decreased abundance of the compound, in Neurons, Cell Line, Tumor (PMID 34627992)
- [Tetrachlorodibenzodioxin affects ceramide biosynthetic process] which results in decreased abundance of the compound, in Neurons, Cell Line, Tumor (PMID 34627992)
- [Air Pollutants affects regulation of metabolic process] which affects the abundance of the compound analog, in Serum, Feces (PMID 38123012)

Compound: ceramide 1-phosphate (MeSH C065576)
